Data on one enzyme class from the literature (BRENDA) (part 3 of 3)

Subunits:
- molecular modeling of the sulfotransferase domain; Mus musculus, Homo sapiens [Aikawa 2001]
- x * 110000, recombinant rNDST-4 with signal peptide, SDS-PAGE; Homo sapiens [Li 2018]
- monomer (1 * 94000, SDS-PAGE); Rattus norvegicus [Brandan 1988]

Molecular weight:
- peaks with enzyme activity: 200000 and 110000 Da; Bos taurus [Göhler 1984]
- 92000 Da (radiation inactivation analysis); Rattus norvegicus [Mandon 1994]
- 94000 Da (1 * 94000, SDS-PAGE); Rattus norvegicus [Brandan 1988]
- 97000 Da (gel filtration); Rattus norvegicus [Brandan 1988]

pH optimum:
- 6.2; Bos taurus [Göhler 1984]
- 6.3 (assay at); Mus musculus [Cheung 1996]
- 6.5 (assay at); Homo sapiens [Li 2018]
- 6.7-7.2; Mus musculus [Eisenman 1967]
- 7 (assay at); Homo sapiens, Mus musculus [Sueyoshi 1998, Aikawa 2001]
- 7.2; Rattus norvegicus [Brandan 1988]
- 7.5; Mus musculus [Jansson 1975]
- 7.5 (assay at); Mus musculus [Ledin 2006]

pH range:
- 5.7-8.1 (pH 5.7: 33% of activity maximum, pH 8.1: 54% of activity maximum); Rattus norvegicus [Brandan 1988]

Temperature optimum:
- 30 °C (assay at); Bos taurus [Göhler 1984]
- 37 °C (assay at); Mus musculus, Homo sapiens [Cheung 1996, Eisenman 1967, Sueyoshi 1998, Aikawa 2001, Li 2018]

Thermal stability:
- 40 °C (2 min, no effect); Mus musculus [Eisenman 1967]
- 50 °C (1 min, 15% loss of activity); Mus musculus [Jansson 1975]
- 55 °C; Mus musculus [Eisenman 1967]
- 55 °C (2 min, 85% loss of activity); Mus musculus [Jansson 1975]
- 70 °C; Mus musculus [Eisenman 1967]
- 70 °C (2 min, 87% loss of activity); Mus musculus [Jansson 1975]
- 85 °C (2 min, complete loss of activity); Mus musculus [Eisenman 1967]

Storage:
- -18°C, 20 h, stable; Gallus gallus [Suzuki 1961]
- -18°C, stable for at least 4 months; Mus musculus [Eisenman 1967]
- -70°C, stable for at least 6 months in presence of 20% glycerol; Rattus norvegicus [Brandan 1988]

Crystal structure:
- 18 mg/ml, 0.1 M Tris-HCl, pH 8.3, 0.1 M NaCl, 4 mM 3'-phosphoadenosine 5'-phosphate, reservoir solution: Bis-Tris-propane, pH 7.0, 0.2 M NaCl, 30% PEG 3000, room temperature, X-ray diffraction structure determination and analysis; Homo sapiens [Sueyoshi 1998, Kakuta 1999]
- purified recombinant bacterially expressed sulfotransferase domain; Homo sapiens [Sueyoshi 1998]
- purified recombinant selenomethionyl sulfotransferase domain NST1; Homo sapiens [Kakuta 1999]
- structure; Homo sapiens [Grobe 2002]

Cloning:
- brain cDNA library, DNA sequence determination and analysis; Homo sapiens [Aikawa 1999]
- construction of a chimeric enzyme consisiting of a soluble enzyme form NDST3 N-terminally fused to a protein A fragment, expression in COS-7 cells; Homo sapiens [Aikawa 1999]
- DNA and RNA determination in hepatocytes; Rattus norvegicus [Kusche-Gullberg 1998]
- DNA sequence determination and analysis, genetic structure and organization; Mus musculus [Kusche-Gullberg 1998]
- DNA sequence determination, analysis, and expression of the wild-type and mutated sulfotransferase domain of the bifunctional enzyme in Escherichia coli BL21 cells as fusion tagged protein; Homo sapiens [Sueyoshi 1998]
- expressed in HEK-293 cells; Mus musculus [Deligny 2016]
- expressed in pgsA745 cells; Mus musculus [Gesteira 2011]
- expressed in Saccharomyces cerevisiae InvSc1 cells; Rattus norvegicus [Sheng 2011]
- expressed in Sf9 insect cells; Homo sapiens [Dou 2015]
- expression in Saccharomyces cerevisiae; Mus musculus [Grobe 2005]
- expression of the selenomethionyl sulfotransferase domain NST1 in methionine auxotrophic Escherichia coli strain B834 (DE3); Homo sapiens [Kakuta 1999]
- gene NDST1, recombinant enzyme expression; Homo sapiens [Li 2018]
- gene NDST1, recombinant expression in yeast cells, recombinant overexpression of NDST1 in HEK-293 cells; Homo sapiens [Zhang 2016]
- gene NDST4, recombinant expression of C-terminally His6-tagged full-length NDST-4 and of luminal domain of NDST4 (Ser35-Arg872) in Spodoptera frugiperda Sf9 cells using the insect baculovirus transfection system; Homo sapiens [Li 2018]
- isozyme NDST1, DNA sequence determination and analysis; Mus musculus [Aikawa 2001]
- isozyme NDST2, DNA sequence determination and analysis; Mus musculus [Aikawa 2001]
- isozyme NDST3, chromosomal localisation; Homo sapiens [Aikawa 2001]
- isozyme NDST3, DNA sequence determination and analysis; Mus musculus [Aikawa 2001]
- isozyme NDST4, DNA sequence determination and analysis; Mus musculus [Aikawa 2001]
- isozyme NDST4, DNA sequence determination and analysis, chromosomal localization; Homo sapiens [Aikawa 2001]
- isozymes NDST1 and NDST2; Homo sapiens [Deligny 2010]
- lambdagt10 library construction and screening, DNA sequence determination and analysis, expression in COS-1 cells; Bos taurus [Toma 1998]
- overexpression of isozymes NDST1 and NDST2 in human kidney cells 293; Mus musculus [Grobe 2002]
- overexpression of the bifunctional enzyme in CHO cells; Rattus norvegicus [Wei 1993, Hashimoto 1992]
- recombinant overexpression of NDST2 in HEK-293 cells; Homo sapiens [Zhang 2016]
- stable functional overexpression in human kidney cell line 293, 2.5fold increase in N-sulfation and 8fold increase of N-deacetylation of glucosaminyl residues of human heparan sulfate in transfected cells; Mus musculus [Cheung 1996, Grobe 2002]
- the N-terminal domain (A66-P604) of the bifunctional enzyme heparan sulfate N-deacetylase/N-sulfotransferase 2 is cloned as a (His)6-fusion protein, expression in Escherichia coli. The N-terminal domain contains functional N-deacetylase activity; Homo sapiens [Duncan 2006]

Purification:
- heparin-Toyopearl column chromatography and nickel-agarose column chromatography; Homo sapiens [Dou 2015]
- IgG-Sepharose bead chromatography; Mus musculus [Gesteira 2011]
- N-acetylglucosaminyl N-deacetylase/N-sulfotransferase, recombinant from COS-1 cells, 1-step affinity chromatographical purification; Bos taurus [Toma 1998]
- N-desulfo-N-acetylheparan sulfate deacetylase activity copurifies; Bos taurus [Göhler 1984]
- recombinant enzyme by heparin affinity chromatography; Homo sapiens [Li 2018]
- recombinant fusion tagged sulfotransferase domain from Escherichia coli BL21 cells by affinity chromatography; Homo sapiens [Sueyoshi 1998]
- recombinant His6-tagged NDST-4 by nickel affinity and heparin affinity chromatography; Homo sapiens [Li 2018]
- recombinant sulfotransferase domain NST1 from Escherichia coli strain B834 (DE3); Homo sapiens [Kakuta 1999]

Application:
- diagnostics (NDST-2 expression is a late differentiation marker for mast cells); Mus musculus [Duelli 2009]
- medicine (diabetes substantially suppresses hepatic N-deacetylase/N-sulfotransferase-1 mRNA, protein and enzymatic activity. Suppression of hepatic N-deacetylase/N-sulfotransferase-1 may contribute to diabetic dyslipidemia. Stimulation of N-deacetylase/N-sulfotransferase-1 activity by AngII inhibitors may provide cardiovascular protection); Rattus norvegicus [Williams 2005]

Enzyme: EC 2.8.2.8: [heparan sulfate]-glucosamine N-sulfotransferase.
Names used:
- GAG sulfotransferase; Homo sapiens [Gesteira 2018]
- GlcNAc N-deacetylase/GlcN N-sulfotransferase; Mus musculus, Homo sapiens [Aikawa 2001]
- GlcNAc N-deacetylase/GlcN N-sulfotransferase 1; Mus musculus [Pallerla 2007]
- GlcNAc N-deacetylase/N-sulfotransferase; Cricetulus griseus, Homo sapiens [Aikawa 1999]
- glucosaminyl N-deacetylase/N-sulfotransferase; Mus musculus [Cheung 1996, Deligny 2016]
- glycocalyx-modifying enzyme; Mus musculus [Chen 2018]
- glycosaminoglycan sulfotransferase; Homo sapiens [Gesteira 2018]
- heparan sulfate N-deacetylase/N-sulfotransferase 2 (bifunctional enzyme); Homo sapiens [Duncan 2006]
- heparan sulfate N-deacetylase/N-sulfotransferase isoform 1; Homo sapiens [Li 2018]
- heparan sulfate N-deacetylase/N-sulfotransferase isoform 4; Homo sapiens [Li 2018]
- heparin/heparan sulfate N-deacetylase/N-sulfotransferase; Bos taurus [Toma 1998]
- HSNST; Homo sapiens [Sueyoshi 1998]
- N-acetylglucosamine N-deacetylase/N-sulfotransferase; Drosophila melanogaster, Mus musculus, Caenorhabditis elegans [Grobe 2002]
- N-acetylglucosaminyl N-deacetylase/N-sulfotransferase; Bos taurus [Toma 1998]
- N-deacetylase-N-sulfotransferase-1; Mus musculus [Gesteira 2011, Chen 2018]
- N-deacetylase/N-sulfotransferase; Homo sapiens, Mus musculus [Deligny 2010, Holley 2011, Bush 2012, Zhang 2016]
- N-deacetylase/N-sulfotransferase (heparan glucosaminyl) 3; Bos taurus [Jiang 2011]
- N-deacetylase/N-sulfotransferase 1; Rattus norvegicus, Homo sapiens [Sheng 2011, Dou 2015]
- N-deacetylase/N-sulfotransferase-1; Rattus norvegicus, Toxoplasma gondii, Mus musculus [Williams 2005, Bishop 2005, Duelli 2009]
- N-deacetylase/N-sulfotransferase-2; Mus musculus [Ledin 2006, Duelli 2009, Deligny 2016]
- NDST; Cricetulus griseus, Homo sapiens, Mus musculus, Drosophila melanogaster, Caenorhabditis elegans, vertebrata, Rattus norvegicus [Aikawa 1999, Aikawa 2001, Grobe 2002, Williams 2005, Ledin 2006, Holley 2011, Li 2018, Zhang 2016, Gesteira 2018]
- NDST-1; Rattus norvegicus, Mus musculus, Homo sapiens [Nakayama 2004, Newman 2007, Duelli 2009, Sheng 2011, Dou 2015, Li 2018]
- NDST-2; Mus musculus [Duelli 2009]
- NDST-4; Homo sapiens [Li 2018]
- Ndst1; Mus musculus, Homo sapiens [Pallerla 2007, Deligny 2010, Gesteira 2011, Kero 2018, Ushakov 2017, Zhang 2016, Chen 2018]
- Ndst1 (isoform); Mus musculus [Bush 2012]
- NDST2; Homo sapiens, Mus musculus [Deligny 2010, Deligny 2016, Kero 2018, Ushakov 2017, Zhang 2016]
- NDST2 (isoform); Mus musculus [Bush 2012]
- NDST3; Bos taurus, Homo sapiens [Jiang 2011, Zhang 2016]
- NDST4; Homo sapiens [Zhang 2016]

References:
[Cheung 1996] Cheung, W.F.; Eriksson, I.; Kusche-Gulberg, M.; Lindahl, U.; Kjellen, L. Expression of mouse mastocytoma glucosaminyl N-deacetylase/N-sulfotransferase in human kidney 293 cells results in increased N-sulfation of heparan sulfate (1996), Biochemistry, 35, 5250-5256.
[Suzuki 1961] Suzuki, S.; Trenn, R.H.; Strominger, J.L. Separation of specific mucopolysaccharide sulfotransferases (1961), Biochim. Biophys. Acta, 50, 169-170.
[Göhler 1984] Göhler, D.; Niemann, R.; Buddecke, E. Purification and characterization of 3-phosphoadenylylsulfate: N-desulfoheparan sulfate sulfotransferase from arterial tissue (1984), Eur. J. Biochem., 138, 301-308.
[Wei 1993] Wei, Z.; Swiedler, S.J.; Ishihara, M.; Orellana, A.; Hirschberg, C.B. A single protein catalyzes both N-deacetylation and N-sulfation during the biosynthesis of heparan sulfate (1993), Proc. Natl. Acad. Sci. USA, 90, 3885-3888.
[Hashimoto 1992] Hashimoto, Y.; Orellana, A.; Gil, G.; Hirschberg, C.B. Molecular cloning and expression of rat liver N-heparan sulfate sulfotransferase (1992), J. Biol. Chem., 267, 15744-15750.
[Mandon 1994] Mandon, E.; Kempner, E.S.; Ishihara, M.; Hirschberg, C.B. A monomeric protein in the Golgi membrane catalyzes both N-deacetylation and N-sulfation of heparan sulfate (1994), J. Biol. Chem., 269, 11729-11733.
[Brandan 1988] Brandan, E.; Hirschberg, C.B. Purification of rat liver N-heparan-sulfate sulfotransferase (1988), J. Biol. Chem., 263, 2417-2422.
[Eisenman 1967] Eisenman, R.A.; Balasubramanian, A.S.; Marx, W. 3-Phosphoadenylylsulfate:N-desulfoheparin sulfotransferase associated with a postmicrosomal particulate mastocytoma fraction (1967), Arch. Biochem. Biophys., 119, 387-397.
[Jansson 1975] Jansson, L.; Höök, M.; Wasteson, A.; Lindahl, U. Biosynthesis of heparin. Solubilization and partial characterization of N- and O-sulphotransferases (1975), Biochem. J., 149, 49-55.
[Sueyoshi 1998] Sueyoshi, T.; Kakuta, Y.; Pedersen, L.C.; Wall, F.E.; Pedersen, L.G.; Negishi, M. A role of Lys614 in the sulfotransferase activity of human heparan sulfate N-deacetylase/N-sulfotransferase (1998), FEBS Lett., 433, 211-214.
[Toma 1998] Toma, L.; Berninsone, P.; Hirschberg, C.B. The putative heparin-specific N-acetylglucosaminyl N-Deacetylase/N-sulfotransferase also occurs in non-heparin-producing cells (1998), J. Biol. Chem., 273, 22458-22465.
[Kusche-Gullberg 1998] Kusche-Gullberg, M.; Eriksson, I.; Pikas, D.S.; Kjellen, L. Identification and expression in mouse of two heparan sulfate glucosaminyl N-deacetylase/N-sulfotransferase genes (1998), J. Biol. Chem., 273, 11902-11907.
[Kakuta 1999] Kakuta, Y.; Sueyoshi, T.; Negishi, M.; Pedersen, L.C. Crystal structure of the sulfotransferase domain of human heparan sulfate N-deacetylase/N-sulfotransferase 1 (1999), J. Biol. Chem., 274, 10673-10676.
[Aikawa 1999] Aikawa, J.; Esko, J.D. Molecular cloning and expression of a third member of the heparan sulfate/heparin GlcNAc N-deacetylase/N-sulfotransferase family (1999), J. Biol. Chem., 274, 2690-2695.
[Aikawa 2001] Aikawa, J.; Grobe, K.; Tsujimoto, M.; Esko, J.D. Multiple isozymes of heparan sulfate/heparin GlcNAc N-deacetylase/GlcN N-sulfotransferase. Structure and activity of the fourth member, NDST4 (2001), J. Biol. Chem., 276, 5876-5882.
[Grobe 2002] Grobe, K.; Ledin, J.; Ringvall, M.; Holmborn, K.; Forsberg, E.; Esko, J.D.; Kjellen, L. Heparan sulfate and development: differential roles of the N-acetylglucosamine N-deacetylase/N-sulfotransferase isozymes (2002), Biochim. Biophys. Acta, 1573, 209-215.
[Duncan 2006] Duncan, M.B.; Liu, M.; Fox, C.; Liu, J. Characterization of the N-deacetylase domain from the heparan sulfate N-deacetylase/N-sulfotransferase 2 (2006), Biochem. Biophys. Res. Commun., 339, 1232-1237.
[Grobe 2005] Grobe, K.; Inatani, M.; Pallerla, S.R.; Castagnola, J.; Yamaguchi, Y.; Esko, J.D. Cerebral hypoplasia and craniofacial defects in mice lacking heparan sulfate Ndst1 gene function (2005), Development, 132, 3777-3786.
[Williams 2005] Williams, K.J.; Liu, M.L.; Zhu, Y.; Xu, X.; Davidson, W.R.; McCue, P.; Sharma, K. Loss of heparan N-sulfotransferase in diabetic liver: role of angiotensin II (2005), Diabetes, 54, 1116-1122.
[Bishop 2005] Bishop, J.R.; Crawford, B.E.; Esko, J.D. Cell surface heparan sulfate promotes replication of Toxoplasma gondii (2005), Infect. Immun., 73, 5395-5401.
[Nakayama 2004] Nakayama, K.; Natori, Y.; Sato, T.; Kimura, T.; Sugiura, A.; Sato, H.; Saito, T.; Ito, S. Altered expression of NDST-1 messenger RNA in puromycin aminonucleoside nephrosis (2004), J. Lab. Clin. Med., 143, 106-114.
[Pallerla 2007] Pallerla, S.R.; Pan, Y.; Zhang, X.; Esko, J.D.; Grobe, K. Heparan sulfate Ndst1 gene function variably regulates multiple signaling pathways during mouse development (2007), Dev. Dyn., 236, 556-563.
[Ledin 2006] Ledin, J.; Ringvall, M.; Thuveson, M.; Eriksson, I.; Wilen, M.; Kusche-Gullberg, M.; Forsberg, E.; Kjellen, L. Enzymatically active N-deacetylase/N-sulfotransferase-2 is present in liver but does not contribute to heparan sulfate N-sulfation (2006), J. Biol. Chem., 281, 35727-35734.
[Newman 2007] Newman, D.R.; Walsh, E.; Apparao, K.B.; Sannes, P.L. Fibroblast growth factor-binding protein and N-deacetylase/N-sulfotransferase-1 expression in type II cells is modulated by heparin and extracellular matrix (2007), Am. J. Physiol. Lung Cell Mol. Physiol., 293, 1314-1320.
[Deligny 2010] Deligny, A.; Denys, A.; Marcant, A.; Melchior, A.; Mazurier, J.; van Kuppevelt, T.H.; Allain, F. Synthesis of heparan sulfate with cyclophilin B-binding properties is determined by cell type-specific expression of sulfotransferases (2010), J. Biol. Chem., 285, 1701-1715.
[Duelli 2009] Duelli, A.; Roennberg, E.; Waern, I.; Ringvall, M.; Kolset, S.O.; Pejler, G. Mast cell differentiation and activation is closely linked to expression of genes coding for the serglycin proteoglycan core protein and a distinct set of chondroitin sulfate and heparin sulfotransferases (2009), J. Immunol., 183, 7073-7083.
[Jiang 2011] Jiang, Z.; Michal, J.J.; Wu, X.L.; Pan, Z.; MacNeil, M.D. The heparan and heparin metabolism pathway is involved in regulation of fatty acid composition (2011), Int. J. Biol. Sci., 7, 659-663.
[Sheng 2011] Sheng, J.; Liu, R.; Xu, Y.; Liu, J. The dominating role of N-deacetylase/N-sulfotransferase 1 in forming domain structures in heparan sulfate (2011), J. Biol. Chem., 286, 19768-19776.
[Holley 2011] Holley, R.J.; Deligny, A.; Wei, W.; Watson, H.A.; Ninonuevo, M.R.; Dagaelv, A.; Leary, J.A.; Bigger, B.W.; Kjellen, L.; Merry, C.L. Mucopolysaccharidosis type I, unique structure of accumulated heparan sulfate and increased N-sulfotransferase activity in mice lacking alpha-L-iduronidase (2011), J. Biol. Chem., 286, 37515-37524.
[Gesteira 2011] Gesteira, T.F.; Coulson-Thomas, V.J.; Taunay-Rodrigues, A.; Oliveira, V.; Thacker, B.E.; Juliano, M.A.; Pasqualini, R.; Arap, W.; Tersariol, I.L.; Nader, H.B.; Esko, J.D.; Pinhal, M.A. Inhibitory peptides of the sulfotransferase domain of the heparan sulfate enzyme, N-deacetylase-N-sulfotransferase-1 (2011), J. Biol. Chem., 286, 5338-5346.
[Bush 2012] Bush, K.T.; Crawford, B.E.; Garner, O.B.; Nigam, K.B.; Esko, J.D.; Nigam, S.K. N-sulfation of heparan sulfate regulates early branching events in the developing mammary gland (2012), J. Biol. Chem., 287, 42064-42070.
[Dou 2015] Dou, W.; Xu, Y.; Pagadala, V.; Pedersen, L.C.; Liu, J. Role of deacetylase activity of N-deacetylase/n-sulfotransferase 1 in forming n-sulfated domain in heparan sulfate (2015), J. Biol. Chem., 290, 20427-20437.
[Deligny 2016] Deligny, A.; Dierker, T.; Dagaelv, A.; Lundequist, A.; Eriksson, I.; Nairn, A.V.; Moremen, K.W.; Merry, C.L.; Kjellen, L. NDST2 (N-deacetylase/N-sulfotransferase-2) enzyme regulates heparan sulfate chain length (2016), J. Biol. Chem., 291, 18600-18607.
[Kero 2018] Kero, D.; Bilandzija, T.; Arapovic, L.; Vukojevic, K.; Saraga-Babic, M. Syndecans and enzymes involved in heparan sulfate biosynthesis and degradation are differentially expressed during human dontogenesis (2018), Front. Physiol., 9, 732 .
[Ushakov 2017] Ushakov, V.; Tsidulko, A.; De La Bourdonnaye, G.; Kazanskaya, G.; Volkov, A.; Kiselev, R.; Kobozev, V.; Kostromskaya, D.; Gaytan, A.; Krivoshapkin, A.; Aidagulova, S.; Grigorieva, E. Heparan sulfate biosynthetic system is inhibited in human glioma due to EXT1/2 and HS6ST1/2 down-regulation (2017), Int. J. Mol. Sci., 18, 2301 .
[Li 2018] Li, Y.J.; Yin, F.X.; Zhang, X.K.; Yu, J.; Zheng, S.; Song, X.L.; Wang, F.S.; Sheng, J.Z. Characterization of heparan sulfate N-deacetylase/N-sulfotransferase isoform 4 using synthetic oligosaccharide substrates (2018), Biochim. Biophys. Acta, 1862, 547-556 .
[Zhang 2016] Zhang, X.; Wang, F.; Sheng, J. ''Coding'' and ''Decoding'' hypothesis for the regulatory mechanism involved in heparan sulfate biosynthesis (2016), Carbohydr. Res., 428, 1-7 .
[Gesteira 2018] Gesteira, T.F.; Coulson-Thomas, V.J. Structural basis of oligosaccharide processing by glycosaminoglycan sulfotransferases (2018), Glycobiology, 28, 885-897 .
[Chen 2018] Chen, H.; Ambadapadi, S.; Wakefield, D.; Bartee, M.; Yaron, J.R.; Zhang, L.; Archer-Hartmann, S.A.; Azadi, P.; Burgin, M.; Borges, C.; Zheng, D.; Ergle, K.; Muppala, V.; Morshed, S.; Rand, K.; Clapp, W.; Proudfoot, A.; Lucas, A. Selective deletion of heparan sulfotransferase enzyme, Ndst1, in donor endothelial and myeloid precursor cells significantly decreases acute allograft rejection (2018), Sci. Rep., 8, 13433 .